UDP-alpha-D-glucose:2',3,4,4',6'-pentahydroxychalcone 4'-O-beta-D-glucosyltransferase
KEGG reaction R08007

## Equation
Eriodictyol chalcone + UDP-glucose <=> 2',3,4,4',6'-Peptahydroxychalcone 4'-O-glucoside + UDP

## Compounds
- UDP (C00015, C9H14N2O12P2)
- UDP-glucose (C00029, C15H24N2O17P2)
- Eriodictyol chalcone (C15525, C15H12O6)
- 2',3,4,4',6'-Peptahydroxychalcone 4'-O-glucoside (C16408, C21H22O11)

## Substrate-product pairs
- UDP / UDP-glucose (RC00005)
- Eriodictyol chalcone / 2',3,4,4',6'-Peptahydroxychalcone 4'-O-glucoside (RC00171)

## Pathways
- Flavonoid biosynthesis (map00941)
- Biosynthesis of secondary metabolites (map01110)

## Enzymes
- chalcone 4'-O-glucosyltransferase (EC 2.4.1.286)

## Orthologs
- chalcone 4'-O-glucosyltransferase (K21372)

## Cross-references
- RHEA: 34298
